HVJ-E-mediated apoptosis pathway in cancer cells
Virosome Presents Multimodel Cancer Therapy without Viral Replication. Kotaro Saga, et al. Biomed Res Int. 2013;2013:764706. PMC3866828, F3

HVJ-E-mediated apoptosis pathway in cancer cells. HVJ-E-mediated signal transduction in cancer cells. 1: RNA fragments derived from the HVJ genome are introduced into the cytoplasm by membrane fusion, and RIG-I recognizes these RNAs. 2: RIG-I conveys the signal to the mitochondrial antiviral signaling adaptor (MAVS). 3: MAVS activates IRF-7 and -3. 4: activated IRF-7 and -3 localize to the nucleus. 5, 9: IRF-7 and -3 induce the expression of TRAIL and Noxa. 6: expressed TRAILs are recognized by the TRAIL receptor, and TRAIL receptors activate caspase-8 (Casp-8). 7: activated Casp-8 activates Casp-3. 8: activated Casp-3 induces apoptosis. 10, 11: Noxa induces the secretion of cytochrome-C (Cyt-C) into the cytoplasm from the mitochondria. 12: Cyt-C activates Casp-9. 13: Casp-9 activates Casp-3.

Candidate Homo sapiens genes, from OCR of the figure and alias matching: CASP8, CASP3, CASP9, IRF3, IRF7, MAVS
